fatty acid α-oxidation I (plants)

Source: MetaCyc pathway diagram

Identifier: PWY-2501

Processes:
1. a 2,3,4-saturated fatty acid + O2 => a 2(R)-hydroperoxy fatty acid
   catalysed by: fatty aldehyde dehydrogenase [multifunctional] (70-kDa subunit, 50-kDa subunit); fatty acid α-dioxygenase (inhibited by hydrogen cyanide)
2. a 2(R)-hydroperoxy fatty acid + H+ => CO2 + a fatty aldehyde + H2O
3. a fatty aldehyde + NAD+ + H2O => a fatty acid + NADH + 2 H+
   catalysed by: fatty aldehyde dehydrogenase [multifunctional] (70-kDa subunit, 50-kDa subunit); fatty aldehyde dehydrogenase [peroxisomal membrane]
4. a 2(R)-hydroperoxy fatty acid => a 2(R)-hydroxy fatty acid
   catalysed by: fatty aldehyde dehydrogenase [multifunctional] (70-kDa subunit, 50-kDa subunit)
